Organism: Homo sapiens

Complexes listed under this subunit:
1. CTLA4 x2, [this subunit] x2 [PDB; PDB:1i8l]
2. [this subunit] x2, CD274 x2 [PDB; PDB:7tps]

Subunit: CD80